RHEA:20665: 1,5-anhydro-D-fructose reductase

Enzyme classification: EC 1.1.1.263, 1,5-anhydro-D-fructose reductase
Equation: 1,5-anhydro-D-glucitol + NADP(+) = 1,5-anhydro-D-fructose + NADPH + H(+)
Left side:
- 1,5-anhydro-D-glucitol: CHEBI:16070; formula C6H12O5, charge 0; SMILES OC[C@H]1OC[C@H](O)[C@@H](O)[C@@H]1O
- NADP(+) [NADP(3−)]: CHEBI:58349; formula C21H25N7O17P3, charge -3; SMILES NC(=O)c1ccc[n+]([C@@H]2O[C@H](COP(=O)([O-])OP(=O)([O-])OC[C@H]3O[C@@H](n4cnc5c(N)ncnc54)[C@H](OP(=O)([O-])[O-])[C@@H]3O)[C@@H](O)[C@H]2O)c1
Right side:
- 1,5-anhydro-D-fructose: CHEBI:16715; formula C6H10O5, charge 0; SMILES O=C1CO[C@H](CO)[C@@H](O)[C@@H]1O
- NADPH [NADPH(4−)]: CHEBI:57783; formula C21H26N7O17P3, charge -4; SMILES NC(=O)C1=CN([C@@H]2O[C@H](COP(=O)([O-])OP(=O)([O-])OC[C@H]3O[C@@H](n4cnc5c(N)ncnc54)[C@H](OP(=O)([O-])[O-])[C@@H]3O)[C@@H](O)[C@H]2O)C=CC1
- H(+) [hydron]: CHEBI:15378; formula H, charge 1; SMILES [H+]
Reaction SMILES (left to right): OC[C@H]1OC[C@H](O)[C@@H](O)[C@@H]1O.NC(=O)C1=CC=C[N+]([C@@H]2O[C@H](COP(=O)([O-])OP(=O)([O-])OC[C@H]3O[C@@H](N4C=NC5=C4N=CN=C5N)[C@H](OP(=O)([O-])[O-])[C@@H]3O)[C@@H](O)[C@H]2O)=C1>>O=C1CO[C@H](CO)[C@@H](O)[C@@H]1O.NC(=O)C1=CN([C@@H]2O[C@H](COP(=O)([O-])OP(=O)([O-])OC[C@H]3O[C@@H](N4C=NC5=C4N=CN=C5N)[C@H](OP(=O)([O-])[O-])[C@@H]3O)[C@@H](O)[C@H]2O)C=CC1.[H+]
Status: approved, chemically balanced.
Gene Ontology function: GO:0050571 1,5-anhydro-D-fructose reductase activity
Cross-references: MetaCyc 1.1.1.263-RXN; Reactome R-HSA-9773976.1; KEGG R05682

Enzymes curated in Swiss-Prot (5 proteins, 5 organisms):
- Mus musculus (Mouse): Akr1e2, 1,5-anhydro-D-fructose reductase (Q9DCT1; experimental; PMID:18323634)
- Sus scrofa (Pig): AKR1E2, 1,5-anhydro-D-fructose reductase (P82125; experimental; PMID:9504428)
- Homo sapiens (Human): AKR1E2, 1,5-anhydro-D-fructose reductase (Q96JD6; by similarity)
- Macaca fascicularis (Crab-eating macaque) (Cynomolgus monkey): AKR1E2, 1,5-anhydro-D-fructose reductase (Q4R802; by similarity)
- Rattus norvegicus (Rat): Akr1e2, 1,5-anhydro-D-fructose reductase (Q5U1Y4; by similarity)

Literature: PMID:9504428
